Ortholog: uncharacterized protein
KEGG ortholog K09746

[Functional classification]
* KEGG Orthology (KO) > Not Included in Pathway or Brite > Poorly characterized > Function unknown

[Cross-references]
* COG: COG3390
